MNXR130995: pyruvate oxidase

Reaction: arsenate + pyruvate + O2 = CO2 + Acetyl arsenate + H2O2
Not balanced or not checked.
Compounds:
- arsenate (MNXM1137656; chebi:48597), HAsO4, charge -2, SMILES [H]O[As](=O)([O-])[O-]
- pyruvate (MNXM23; chebi:15361), C3H3O3, charge -1, SMILES CC(=O)C(=O)[O-]
- O2 (MNXM735438; chebi:15379), O2, charge 0, SMILES O=O
- CO2 (MNXM13; chebi:16526), CO2, charge 0, SMILES O=C=O
- Acetyl arsenate (MNXM166857; sabiorkM:27282)
- H2O2 (MNXM732620; chebi:16240), H2O2, charge 0, SMILES [H]OO[H]
EC numbers: 1.2.3.3 (pyruvate oxidase)

The same reaction in each source database:
- SABIO-RK 12002: Pyruvate + O2 + Arsenate = CO2 + H2O2 + Acetyl arsenate
